Ortholog: outer membrane virulence protein YopE
KEGG ortholog K23473
Symbol: yopE

Pathways:
Yersinia infection (map05135)

Networks:
Yersinia (nt06183)
Yersinia YopE to RhoA signaling pathway (N01099)
Yersinia YopE to ITGA/B-RHOG-RAC signaling pathway (N01100)
Yersinia YopE to ITGA/B-RHOG-RAC signaling pathway (N01102)

References:
Forsberg A and Wolf-Watz H. The virulence protein Yop5 of Yersinia pseudotuberculosis is regulated at transcriptional level by plasmid-plB1-encoded trans-acting elements controlled by temperature and calcium. Mol Microbiol 2:121-33 (1988) PMID:2835586
